Organism: Mammalia
Source: CORUM 5.0

Subunits:
LAMTOR3
Lamtor2

Complex: Mp1-p14 scaffolding complex